4-(N-(4-chlorophenyl)carbamoyloxy)-4-pent-2-ammonium iodide
organism not stated, Comparative Toxicogenomics Database, MeSH C496641

Interactions in context:
- 4-(N-(4-chlorophenyl)carbamoyloxy)-4-pent-2-ammonium iodide binds to and results in increased activity of CHRM1 protein (PMID 15251036)
